Ubiquinone biosynthesis in Aspergillus flavus (strain ATCC 200026 / FGSC A1120 / IAM 13836 / NRRL 3357 / JCM 12722 / SRRC 167)

Class: Cofactor biosynthesis

Member: Ubiquinone biosynthesis protein coq4, mitochondrial, gene coq4, UniProt B8NV05, EC 4.1.1.130
  a 4-hydroxy-3-methoxy-5-(all-trans-polyprenyl)benzoate + H(+) = a 2-methoxy-6-(all-trans-polyprenyl)phenol + CO2 [RHEA:81179]
  Cofactors: Zn(2+)
  Location: Mitochondrion inner membrane; Peripheral membrane protein; Matrix side
  Evidence for the pathway: by sequence model
